Pathway: N-acetylmuramate degradation
Organism: Yersinia pestis bv. Antiqua (strain Nepal516)

Class: Amino-sugar metabolism

Member: N-acetylmuramic acid 6-phosphate etherase, gene murQ (YPN_1214), UniProt Q1CKD6, EC 4.2.1.126
  N-acetyl-D-muramate 6-phosphate + H2O = N-acetyl-D-glucosamine 6-phosphate + (R)-lactate [RHEA:26410]
  Function: Specifically catalyzes the cleavage of the D-lactyl ether substituent of MurNAc 6-phosphate, producing GlcNAc 6-phosphate and D-lactate. Together with AnmK, is also required for the utilization of anhydro-N-acetylmuramic acid (anhMurNAc) either imported from the medium or derived from its own cell wall murein, and thus plays a role in cell wall recycling.
  Evidence for the pathway: by sequence model
